Pathway: protoporphyrin-IX biosynthesis
Organism: Cucumis sativus (Cucumber)

Class: Porphyrin-containing compound metabolism

Sub-pathway: 5-aminolevulinate from L-glutamyl-tRNA(Glu)
Step 1 of 2: Glutamyl-tRNA reductase 1, chloroplastic, gene HEMA1, UniProt P93111, EC 1.2.1.70
  (S)-4-amino-5-oxopentanoate + tRNA(Glu) + NADP(+) = L-glutamyl-tRNA(Glu) + NADPH + H(+) [RHEA:12344]
  Location: Plastid, chloroplast
Step 1 of 2: Glutamyl-tRNA reductase 2, chloroplastic, gene HEMA2, UniProt P49295, EC 1.2.1.70
  (S)-4-amino-5-oxopentanoate + tRNA(Glu) + NADP(+) = L-glutamyl-tRNA(Glu) + NADPH + H(+) [RHEA:12344]
  Location: Plastid, chloroplast
  Function: Catalyzes the NADPH-dependent reduction of glutamyl-tRNA(Glu) to glutamate 1-semialdehyde (GSA).
